MKH2-10 (cpd23257) in ModelSEED biochemistry

formula C61H90O2, charge 0, mass 854.0; SMILES CC(C)=CCC/C(C)=C/CC/C(C)=C/CC/C(C)=C/CC/C(C)=C/CC/C(C)=C/CC/C(C)=C/CC/C(C)=C/CC/C(C)=C/CC/C(C)=C/Cc1c(C)c(O)c2ccccc2c1O; InChIKey WLKIROMWGYXJMA-UQUNHUMXSA-N

Synonyms: 2-[(2E,6E,10E,14E,18E,22E,26E,30E,34E)-3,7,11,15,19,23,27,31,35,39-decamethyltetraconta-2,6,10,14,18,22,26,30,34,38-decaen-1-yl]-3-methylnaphthalene-1,4-diol; menaquinol-10

MetaCyc CPD-12127; ChEBI 84544

Formed in:
- S-Adenosyl-L-methionine + DMKH2-10 <=> S-Adenosyl-homocysteine + H+ + MKH2-10 (rxn25518, EC 2.1.1.163)
- NADPH + H+ + MK-10 <=> NADP + MKH2-10 (rxn36816, EC 1.6.5.2)
- NADH + H+ + MK-10 <=> NAD + MKH2-10 (rxn36817, EC 1.6.5.2)
Consumed in:
- Acceptor + MKH2-10 <=> MK-10 + Donor-H2 (rxn21445)